MNXR175816: phosphatidylserine-specific phospholipase A1 activity

Reaction: Lecithin (MNXM1107699) + H2O (WATER) = 2-Acylglycero-Phosphocholines (MNXM478419) + Fatty-Acid-Anions (MNXM512007)
Not balanced or not checked.
Compounds:
- Lecithin (MNXM1107699; seedM:cpd11624), C10H18NO8P*2, charge 0, SMILES [*]C(=O)OCC(COP(=O)([O-])OCC[N+](C)(C)C)OC([*])=O
- H2O (WATER; mnx:WATER), H2O, charge 0, SMILES [H]O[H]
- 2-Acylglycero-Phosphocholines (MNXM478419; seedM:cpd21856), C9H19NO7P*, charge 0, SMILES [*]C(=O)O[C@H](CO)COP(=O)([O-])OCC[N+](C)(C)C
- Fatty-Acid-Anions (MNXM512007; seedM:cpd27056), CHO2*, charge 0, SMILES [*]C(=O)O[H]

The same reaction in each source database:
- ModelSEED rxn21083 (phosphatidylserine-specific phospholipase A1 activity; RXN-10728.c): H2O + Lecithin = H+ + 2-Acylglycero-Phosphocholines + Fatty-Acid-Anions
